A KEGG ortholog group

Pathways:
Cytokine-cytokine receptor interaction (map04060)
JAK-STAT signaling pathway (map04630)

Functional classification:
KEGG Orthology (KO) > Brite Hierarchies > Protein families: signaling and cellular processes > Cytokines and neuropeptides
Cytokines and neuropeptides > Cytokines > Interleukins

Name of this ortholog: interleukin 31
KEGG ortholog K22631
Symbol: IL31

Genes in model organisms:
Homo sapiens (human): IL31
Mus musculus (house mouse): Il31
Rattus norvegicus (rat): Il31

References:
Dillon SR et al. Interleukin 31, a cytokine produced by activated T cells, induces dermatitis in mice. Nat Immunol 5:752-60 (2004) doi:10.1038/ni1084
